# Decarboxylases
Class: enzyme

Members:
Glutamic acid decarboxylase 1: GAD1 (glutamate decarboxylase 1)
Glutamic acid decarboxylase 2: GAD2 (glutamate decarboxylase 2)
Histidine decarboxylase: HDC (histidine decarboxylase)
L-Arginine decarboxylase: AZIN2 (antizyme inhibitor 2)
L-Aromatic amino-acid decarboxylase: DDC (dopa decarboxylase)
Malonyl-CoA decarboxylase: MLYCD (malonyl-CoA decarboxylase)
Ornithine decarboxylase: ODC1 (ornithine decarboxylase 1)
Phosphatidylserine decarboxylase: PISD (phosphatidylserine decarboxylase)
S-Adenosylmethionine decarboxylase: AMD1 (adenosylmethionine decarboxylase 1)